Methotrexate
Oryctolagus cuniculus, Comparative Toxicogenomics Database, MeSH D008727

Interactions in context:
- Methotrexate inhibits the reaction [ABCG2 protein results in increased export of bisbenzimide ethoxide trihydrochloride] (PMID 26907376)
- [Methotrexate analog binds to Lipids] which results in decreased expression of CCL2 mRNA (PMID 24065615)
- [Methotrexate analog binds to Lipids] which results in increased expression of IL10 mRNA (PMID 24065615)
- [Methotrexate analog binds to Lipids] which results in decreased expression of IL18 mRNA (PMID 24065615)
- [Methotrexate analog binds to Lipids] which results in decreased expression of IL1B mRNA (PMID 24065615)
- [Methotrexate analog binds to Lipids] which results in decreased expression of IL1B protein (PMID 24065615)
- [Methotrexate analog binds to Lipids] which results in decreased expression of MMP12 mRNA (PMID 24065615)
- [Methotrexate analog binds to Lipids] which results in decreased expression of MMP9 mRNA (PMID 24065615)
- [Methotrexate analog binds to Lipids] which results in decreased expression of TNF mRNA (PMID 24065615)
- [Methotrexate analog binds to Lipids] which results in decreased expression of TNF protein (PMID 24065615)

Effects on cell and tissue processes:
- [Methotrexate analog binds to Lipids] which results in decreased positive regulation of apoptotic process, in Aorta (PMID 24065615)
- [Methotrexate analog binds to Lipids] which results in decreased positive regulation of macrophage chemotaxis, in Aorta, Tunica Intima (PMID 24065615)
